Reactions of EC class 2.8.1 outside named pathways (BKMS-react)

1. ATP + [ThiI sulfur-carrier protein]-S-sulfanyl-L-cysteine + uracil in tRNA + 2 reduced ferredoxin [iron-sulfur] cluster = AMP + diphosphate + 4-thiouracil in tRNA + [ThiI sulfur-carrier protein]-L-cysteine + 2 oxidized ferredoxin [iron-sulfur] cluster
   enzyme: tRNA uracil 4-sulfurtransferase (EC 2.8.1.4)
   note: natural substrates, generic, nucleotide, protein
   ids: MetaCyc RXN-18388; BRENDA BR47914
2. 3-mercaptopyruvate + [3-mercaptopyruvate sulfurtransferase]-L-cysteine = pyruvate + [3-mercaptopyruvate sulfurtransferase]-S-sulfanyl-L-cysteine
   enzyme: 3-mercaptopyruvate sulfurtransferase (EC 2.8.1.2)
   note: natural substrates, protein
   ids: MetaCyc RXN-18702; BRENDA BR52328
3. [3-mercaptopyruvate sulfurtransferase]-S-sulfanyl-L-cysteine + reduced thioredoxin = hydrogen sulfide + [3-mercaptopyruvate sulfurtransferase]-L-cysteine + oxidized thioredoxin
   enzyme: 3-mercaptopyruvate sulfurtransferase (EC 2.8.1.2)
   note: natural substrates, generic, protein
   ids: MetaCyc RXN-18703; BRENDA BR52329
4. 3-sulfino-L-alanine + H2O = L-alanine + sulfite + H+
   enzyme: cysteine desulfurase (EC 2.8.1.7)
   note: natural substrates
   ids: MetaCyc RXN0-279; BRENDA BS360054
5. a [protein]-S-sulfanyl-L-cysteine + uridine34 in tRNA + ATP + reduced acceptor = a [protein]-L-cysteine + 2-thiouridine34 in tRNA + AMP + diphosphate + acceptor
   enzyme: tRNA-uridine 2-sulfurtransferase (EC 2.8.1.13)
   note: natural substrates, generic, nucleotide, protein
   ids: MetaCyc RXN-16820; BRENDA BS433353
6. L-cysteine + 'activated' tRNA = L-serine + tRNA containing a thionucleotide
   enzyme: tRNA uracil 4-sulfurtransferase (EC 2.8.1.4)
   note: general reaction; natural substrates, nucleotide
   ids: KEGG R03923; BRENDA BS358737
7. Molybdoenzyme molybdenum cofactor + L-Cysteine + Reduced acceptor + H+ <=> Thio-molybdenum cofactor + L-Alanine + H2O + Acceptor
   enzyme: molybdenum cofactor sulfurtransferase (EC 2.8.1.9)
   note: Note: this reaction, as defined by the enzyme commission based on the literature, is unbalanced regarding charge, and indicates that an as yet unknown factor must participate in it.; natural substrates, generic, protein
   ids: MetaCyc RXN-21548
8. dethiobiotin + sulfur-(sulfur carrier) + 2 S-adenosyl-L-methionine + 2 reduced [2Fe-2S] ferredoxin = biotin + (sulfur carrier) + 2 L-methionine + 2 5'-deoxyadenosine + 2 oxidized [2Fe-2S] ferredoxin
   enzyme: biotin synthase (EC 2.8.1.6)
   note: natural substrates
   ids: SABIO-RK 13730; BRENDA BR48103
9. L-cysteine + acceptor = L-alanine + S-sulfanyl-acceptor
   enzyme: cysteine desulfurase (EC 2.8.1.7)
   note: natural substrates
   ids: SABIO-RK 12679; BRENDA BR48104
10. [Protein]-N6-(octanoyl)-L-lysine + [Fe-S] cluster scaffold protein carrying a [4Fe-4S]2+ cluster + 2 S-Adenosyl-L-methionine + 2 Reduced [2Fe-2S] ferredoxin + 8 H+ <=> [Protein]-N6-[(R)-dihydrolipoyl]-L-lysine + [Fe-S] cluster scaffold protein + 2 Hydrogen sulfide + 4 Fe2+ + 2 L-Methionine + 2 5'-Deoxyadenosine + 2 Oxidized [2Fe-2S] ferredoxin
   enzyme: lipoyl synthase (EC 2.8.1.8)
   note: natural substrates, protein
   ids: KEGG R07767
11. tRNA uridine + [Enzyme]-S-sulfanylcysteine + ATP <=> tRNA containing 2-thiouridine + [Enzyme]-cysteine + AMP + Diphosphate
   enzyme: tRNA-uridine 2-sulfurtransferase (EC 2.8.1.13)
   note: multi-step reaction   incomplete reaction (donor is unidentified in vivo, dithiothreitol[CPD:C00265] in vitro); natural substrates, multi-step reaction, generic, nucleotide
   ids: KEGG R08700
12. 1-Deoxy-D-xylulose 5-phosphate + Iminoglycine + Thiocarboxy-[sulfur-carrier protein] <=> 2-[(2R,5Z)-2-Carboxy-4-methylthiazol-5(2H)-ylidene]ethyl phosphate + Sulfur-carrier protein + 2 H2O
   enzyme: thiazole synthase (EC 2.8.1.10)
   note: natural substrates, protein
   ids: 
13. L-Cysteine + [Protein]-L-cysteine <=> L-Alanine + [Protein]-S-sulfanyl-L-cysteine
   enzyme: cysteine desulfurase (EC 2.8.1.7)
   note: natural substrates
   ids: 
14. [Enzyme]-S-sulfanylcysteine + [Protein]-L-cysteine <=> [Enzyme]-cysteine + [Protein]-S-sulfanyl-L-cysteine
   enzyme: cysteine desulfurase (EC 2.8.1.7)
   note: natural substrates
   ids: 
15. [Lipoyl-carrier protein E2]-N6-octanoyl-L-lysine + [Fe-S] cluster scaffold protein carrying a [4Fe-4S]2+ cluster + 2 S-Adenosyl-L-methionine + 2 Reduced [2Fe-2S] ferredoxin + 8 H+ <=> Enzyme N6-(dihydrolipoyl)lysine + [Fe-S] cluster scaffold protein + 2 Hydrogen sulfide + 4 Fe2+ + 2 L-Methionine + 2 5'-Deoxyadenosine + 2 Oxidized [2Fe-2S] ferredoxin
   enzyme: lipoyl synthase (EC 2.8.1.8)
   note: natural substrates, protein
   ids: 
16. [Glycine cleavage system H]-N6-octanoyl-L-lysine + [Fe-S] cluster scaffold protein carrying a [4Fe-4S]2+ cluster + 2 S-Adenosyl-L-methionine + 2 Reduced [2Fe-2S] ferredoxin + 8 H+ <=> Dihydrolipoylprotein + [Fe-S] cluster scaffold protein + 2 Hydrogen sulfide + 4 Fe2+ + 2 L-Methionine + 2 5'-Deoxyadenosine + 2 Oxidized [2Fe-2S] ferredoxin
   enzyme: lipoyl synthase (EC 2.8.1.8)
   note: natural substrates, protein
   ids: 
17. Mercaptopyruvate + [Protein]-L-cysteine <=> Pyruvate + [Protein]-S-sulfanyl-L-cysteine
   enzyme: 3-mercaptopyruvate sulfurtransferase (EC 2.8.1.2)
   note: natural substrates
   ids: 
18. [Protein]-S-sulfanyl-L-cysteine + Thioredoxin <=> Hydrogen sulfide + [Protein]-L-cysteine + Thioredoxin disulfide
   enzyme: 3-mercaptopyruvate sulfurtransferase (EC 2.8.1.2)
   note: natural substrates
   ids: 
19. S-adenosyl-L-methionine + sulfurated [sulfur carrier] + dethiobiotin + reduced [2Fe-2S] ferredoxin = unsulfurated [sulfur carrier] + biotin + 5'-deoxyadenosine + L-methionine + oxidized [2Fe-2S] ferredoxin
   enzyme: biotin synthase (EC 2.8.1.6)
   note: natural substrates, generic, protein
   ids: MetaCyc 2.8.1.6-RXN
20. L-cysteine + carboxy-adenylated-[ThiS sulfur-carrier protein] + reduced two electron carrier = L-alanine + thiocarboxylated-[ThiS sulfur-carrier protein] + AMP + oxidized electron carrier + H+
   enzyme: cysteine desulfurase (EC 2.8.1.7)
   note: natural substrates, generic, protein
   ids: MetaCyc RXN-20037
21. sulfurated [sulfur carrier] + hydrogen cyanide = unsulfurated [sulfur carrier] + thiocyanate + H+
   enzyme: thiosulfate sulfurtransferase (EC 2.8.1.1)
   note: natural substrates
   ids: MetaCyc RXN0-6359
22. thiosulfate + reduced thioredoxin = oxidized thioredoxin + sulfite + hydrogen sulfide + H+
   enzyme:  (EC 2.8.1)
   note: natural substrates, generic
   ids: MetaCyc RXN0-6385
23. [L-cysteine desulfurase]-S-sulfanyl-L-cysteine + cytosine32 in tRNA + ATP + reduced ferredoxin [iron-sulfur] cluster + H+ = [L-cysteine desulfurase]-L-cysteine + 2-thiocytosine32 in tRNA + AMP + diphosphate + oxidized ferredoxin [iron-sulfur] cluster
   enzyme:  (EC 2.8.1.M2)
   note: natural substrates, generic, nucleotide, protein
   ids: MetaCyc TRNA-S-TRANSFERASE-RXN
24. 3-mercaptopyruvate + thioredoxin = pyruvate + persulfurated thioredoxin
   enzyme: 3-mercaptopyruvate sulfurtransferase (EC 2.8.1.2)
   note: natural substrates
   ids: BRENDA BS436263
25. [protein]-N6-(octanoyl)-L-lysine + an [Fe-S] cluster scaffold protein carrying a [4Fe-4S]2+ cluster + 2 S-adenosyl-L-methionine + 2 oxidized [2Fe-2S] ferredoxin + 6 H+ = [protein]-N6-[(R)-dihydrolipoyl]-L-lysine + an [Fe-S] cluster scaffold protein + 2 sulfide + 4 Fe3+ + 2 L-methionine + 2 5'-deoxyadenosine + 2 reduced [2Fe-2S] ferredoxin
   enzyme: lipoyl synthase (EC 2.8.1.8)
   note: natural substrates, generic, protein
   ids: BRENDA BR48680
26. dethiobiotin + sulfur = biotin
   enzyme: biotin synthase (EC 2.8.1.6)
   note: natural substrates
   ids: BRENDA BS360047
27. sulfide + tRNA-uridine = tRNA-4-thiouridine
   enzyme: tRNA uracil 4-sulfurtransferase (EC 2.8.1.4)
   note: natural substrates, generic, nucleotide
   ids: BRENDA BS427547
28. [enzyme]-S-sulfanylcysteine + acceptor = [enzyme]-cysteine + S-sulfanyl-acceptor
   enzyme: cysteine desulfurase (EC 2.8.1.7)
   note: natural substrates, generic
   ids: BRENDA BR49766
29. protein N6-(octanoyl)lysine + sulfur-(sulfur carrier) + S-adenosyl-L-methionine + reduced [4Fe-4S] cluster = protein N6-(lipoyl)lysine + (sulfur carrier) + L-methionine + 5'-deoxyadenosine + oxidized [4Fe-4S] cluster
   enzyme: lipoyl synthase (EC 2.8.1.8)
   note: natural substrates, generic, protein
   ids: BRENDA BS436549
30. protein N6-(octanoyl)lysine + sulfur-(sulfur carrier) + S-adenosyl-L-methionine + reduced [2Fe-2S] ferredoxin = protein N6-(lipoyl)lysine + (sulfur carrier) + L-methionine + 5'-deoxyadenosine + oxidized [2Fe-2S] ferredoxin
   enzyme: lipoyl synthase (EC 2.8.1.8)
   note: natural substrates, protein
   ids: BRENDA BS436548
31. thiosulfate + 2 dithioerythritol = sulfite + dithioerythritol disulfide + sulfide
   enzyme: thiosulfate-dithiol sulfurtransferase (EC 2.8.1.5)
   note: natural substrates
   ids: BRENDA BS360042
32. [molybdopterin-synthase sulfur-carrier protein]-Gly-Gly-AMP + [cysteine desulfurase]-S-sulfanyl-L-cysteine + reduced acceptor = AMP + [molybdopterin-synthase sulfur-carrier protein]-Gly-NH-CH2-C(O)SH + [cysteine desulfurase]-L-cysteine + oxidized acceptor
   enzyme: molybdopterin synthase sulfurtransferase (EC 2.8.1.11)
   note: natural substrates, generic
   ids: BRENDA BR49831
33. a [protein]-S-sulfanyl-L-cysteine + 5-taurinomethyluridine34 in tRNA + ATP + reduced acceptor = a [protein]-L-cysteine + 5-taurinomethyl-2-thiouridine34 in tRNA + AMP + diphosphate + acceptor
   enzyme: tRNA-5-taurinomethyluridine 2-sulfurtransferase (EC 2.8.1.14)
   note: natural substrates, generic
   ids: BRENDA BS436282
34. a [protein]-S-sulfanyl-L-cysteine + uacil34 in tRNA + ATP + reduced acceptor = a [protein]-L-cysteine + 2-thiouracil34 in tRNA + AMP + diphosphate + acceptor
   enzyme: tRNA-uridine 2-sulfurtransferase (EC 2.8.1.13)
   note: natural substrates, generic
   ids: BRENDA BR51418
35. a [protein]-S-sulfanyl-L-cysteine + 5-taurinomethyluracil34 in tRNA + ATP + reduced acceptor = a [protein]-L-cysteine + 5-taurinomethyl-2-thiouracil34 in tRNA + AMP + diphosphate + acceptor
   enzyme: tRNA-5-taurinomethyluridine 2-sulfurtransferase (EC 2.8.1.14)
   note: natural substrates, generic
   ids: BRENDA BR51419
36. ATP + [TtuB sulfur-carrier protein]-Gly-NH-CH2-C(O)SH + 5-methyluracil54 in tRNA + H2O = AMP + diphosphate + 5-methyl-2-thiouracil54 in tRNA + [TtuB sulfur-carrier protein]-Gly-Gly
   enzyme: tRNA-5-methyluridine54 2-sulfurtransferase (EC 2.8.1.15)
   note: natural substrates, generic, nucleotide
   ids: BRENDA BR52014
37. ATP + [TtuB sulfur-carrier protein]-Gly-NH-CH2-C(O)SH + 5-methyuracil54 in tRNA + H2O = AMP + diphosphate + 5-methyl-2-thiouracil54 in tRNA + [TtuB sulfur-carrier protein]-Gly-Gly
   enzyme: tRNA-5-methyluridine54 2-sulfurtransferase (EC 2.8.1.15)
   note: natural substrates, generic
   ids: BRENDA BR52084
38. ATP + [TtuB sulfur-carrier protein]-Gly-NH-CH2-C(O)SH + 5-methyluridine54 in tRNA + acceptor = AMP + diphosphate + 5-methyl-2-thiouridine54 in tRNA + [TtuB sulfur-carrier protein] + reduced acceptor
   enzyme: tRNA-5-methyluridine54 2-sulfurtransferase (EC 2.8.1.15)
   note: natural substrates, generic, nucleotide
   ids: BRENDA BS436409
39. Urm1p-terminal-Gly-AMP + Uba4-SSH = Urm1p-terminal-Gly-COSH + Uba4-SH + AMP
   enzyme: tRNA-5-methyluridine54 2-sulfurtransferase (EC 2.8.1.B2)
   note: natural substrates
   ids: BRENDA BR49086
40. sulfurtransferase IscS-SSH + adenylated-tRNA-uridine(position8) = sulfurtransferase IscS-SH + tRNA-4-thiouridine(position8) + AMP
   enzyme: tRNA-5-methyluridine54 2-sulfurtransferase (EC 2.8.1.B3)
   note: natural substrates, nucleotide
   ids: BRENDA BR49087
41. 1-deoxy-D-xylulose 5-phosphate + 2-iminoacetate + thiocarboxy-[sulfur-carrier protein ThiS] = 2-[(2R,5Z)-2-carboxy-4-methylthiazol-5(2H)-ylidene]ethyl phosphate + [sulfur-carrier protein ThiS] + 2 H2O
   enzyme: thiazole synthase (EC 2.8.1.10)
   note: natural substrates, protein
   ids: BRENDA BR49810
42. TusE-SSH + adenylated-tRNA-uridine = TusE-SH + tRNA-2-thiouridine + AMP
   enzyme: tRNA-uridine 2-sulfurtransferase (EC 2.8.1.13)
   note: natural substrates, nucleotide
   ids: BRENDA BS399044
43. L-cysteine + Slr0077 = L-alanine + Slr0077-SSH
   enzyme: cysteine desulfurase (EC 2.8.1.7)
   note: natural substrates
   ids: BRENDA BS378699
44. molybdenum cofactor + L-cysteine + reduced acceptor + 2 H+ = thio-molybdenum cofactor + L-alanine + H2O + oxidized acceptor
   enzyme: molybdenum cofactor sulfurtransferase (EC 2.8.1.9)
   note: natural substrates, generic, protein
   ids: BRENDA BR49481
45. L-cysteine + IscS = L-alanine + IscS-SSH
   enzyme: cysteine desulfurase (EC 2.8.1.7)
   note: natural substrates
   ids: BRENDA BS378697
46. L-cysteine + RhdA = L-alanine + RhdA-SSH
   enzyme: cysteine desulfurase (EC 2.8.1.7)
   note: natural substrates
   ids: BRENDA BS378698
47. L-cysteine + SufS = L-alanine + SufS-SSH
   enzyme: cysteine desulfurase (EC 2.8.1.7)
   note: natural substrates
   ids: BRENDA BS378700
48. L-cysteine = L-alanine + sulfur
   enzyme: cysteine desulfurase (EC 2.8.1.7)
   note: natural substrates
   ids: BRENDA BS398914
49. L-cysteine + MOC3 protein = L-alanine + S-sulfanyl-MOC3 protein
   enzyme: cysteine desulfurase (EC 2.8.1.7)
   note: natural substrates
   ids: BRENDA BS436499
50. L-cysteine + SufE = L-alanine + S-sulfanyl-SufE
   enzyme: cysteine desulfurase (EC 2.8.1.7)
   note: natural substrates
   ids: BRENDA BS436500